dUMP + formaldehyde + NADPH + H(+) = dTMP + NADP(+) + H2O
Rhea reaction RHEA:68268

Participants:
- dUMP [dUMP(2−)]: CHEBI:246422; formula C9H11N2O8P, charge -2; SMILES O=c1ccn([C@H]2C[C@H](O)[C@@H](COP(=O)([O-])[O-])O2)c(=O)[nH]1
- formaldehyde: CHEBI:16842; formula CH2O, charge 0; SMILES C=O
- NADPH [NADPH(4−)]: CHEBI:57783; formula C21H26N7O17P3, charge -4; SMILES NC(=O)C1=CN([C@@H]2O[C@H](COP(=O)([O-])OP(=O)([O-])OC[C@H]3O[C@@H](n4cnc5c(N)ncnc54)[C@H](OP(=O)([O-])[O-])[C@@H]3O)[C@@H](O)[C@H]2O)C=CC1
- H(+) [hydron]: CHEBI:15378; formula H, charge 1; SMILES [H+]
- dTMP [dTMP(2−)]: CHEBI:63528; formula C10H13N2O8P, charge -2; SMILES Cc1cn([C@H]2C[C@H](O)[C@@H](COP(=O)([O-])[O-])O2)c(=O)[nH]c1=O
- NADP(+) [NADP(3−)]: CHEBI:58349; formula C21H25N7O17P3, charge -3; SMILES NC(=O)c1ccc[n+]([C@@H]2O[C@H](COP(=O)([O-])OP(=O)([O-])OC[C@H]3O[C@@H](n4cnc5c(N)ncnc54)[C@H](OP(=O)([O-])[O-])[C@@H]3O)[C@@H](O)[C@H]2O)c1
- H2O [water]: CHEBI:15377; formula H2O, charge 0; SMILES O
Reaction SMILES (left to right): O=C1C=CN([C@H]2C[C@H](O)[C@@H](COP(=O)([O-])[O-])O2)C(=O)N1.[H]C([H])=O.NC(=O)C1=CN([C@@H]2O[C@H](COP(=O)([O-])OP(=O)([O-])OC[C@H]3O[C@@H](N4C=NC5=C4N=CN=C5N)[C@H](OP(=O)([O-])[O-])[C@@H]3O)[C@@H](O)[C@H]2O)C=CC1.[H+]>>CC1=CN([C@H]2C[C@H](O)[C@@H](COP(=O)([O-])[O-])O2)C(=O)NC1=O.NC(=O)C1=CC=C[N+]([C@@H]2O[C@H](COP(=O)([O-])OP(=O)([O-])OC[C@H]3O[C@@H](N4C=NC5=C4N=CN=C5N)[C@H](OP(=O)([O-])[O-])[C@@H]3O)[C@@H](O)[C@H]2O)=C1.[H]O[H]
Status: approved, chemically balanced.

Enzymes curated in Swiss-Prot (1 proteins, 1 organisms):
- Thermotoga maritima (strain ATCC 43589 / DSM 3109 / JCM 10099 / NBRC 100826 / MSB8): thyX, Flavin-dependent thymidylate synthase (Q9WYT0; experimental; PMID:34315871)

Literature: PMID:34315871
